ModelSEED biochemistry: EC 1.5.5

8 reactions.

5-hydroxy-gamma-coniceine reductase (rxn41019): Acceptor + pseudo-conhydrine <=> H+ + Donor-H2 + 5-hydroxy-gamma-coniceine. EC 1.5.5.-; MetaCyc RXN-13527; not balanced as written (CPDFORMERROR)
Electron-transferring-flavoprotein:ubiquinone oxidoreductase (rxn06692): Q + Reduced electron-transferring flavoprotein <=> QH2 + Electron-transferring flavoprotein. EC 1.5.5.1; KEGG R04433; not balanced as written (CPDFORMERROR)
electron transfer flavoprotein Q oxidoreductase (rxn17250): ETF-Reduced + Ubiquinones <=> ETF-Oxidized + Ubiquinols. EC 1.5.5.1; MetaCyc 1.5.5.1-RXN, RXN66-550; also called ETF-QO; ETF:ubiquinone oxidoreductase; electron transfer flavoprotein dehydrogenase; electron transfer flavoprotein reductase
electron transfer flavoprotein Q oxidoreductase (rxn17251): ETF-Reduced + Ubiquinones <=> ETF-Oxidized + Ubiquinols. EC 1.5.5.1; MetaCyc 1.5.5.1-RXN, RXN66-550; also called ETF-QO; ETF:ubiquinone oxidoreductase; electron transfer flavoprotein dehydrogenase; electron transfer flavoprotein reductase; obsolete duplicate of rxn17250
unnamed reaction (rxn42731): Ubiquinone-6 + ETF-Reduced <=> Ubiquinol-6 + ETF-Oxidized. EC 1.5.5.1; MetaCyc 1.5.5.1-RXN-YEAST
L-proline:quinone oxidoreductase (rxn39286): L-Proline + C15602 <=> 1-Pyrroline-5-carboxylate + p-Hydroquinone. EC 1.5.5.2; KEGG R01253; not balanced as written (CPDFORMERROR)
unnamed reaction (rxn40862): L-Proline + Ubiquinones <=> H+ + 1-Pyrroline-5-carboxylate + Ubiquinols. EC 1.5.5.2; MetaCyc RXN0-7008
unnamed reaction (rxn46807): trans-4-Hydroxy-L-proline + ETR-Quinones <=> H+ + 3-Hydroxy-L-1-pyrroline-5-carboxylate + ETR-Quinols. EC 1.5.5.3; MetaCyc RXN66-545